Possible Homo sapiens genes, matched automatically to the figure's text: CGAS, ULK1, WIPI2, IRF3, TBK1

Caption: Autophagy process involves five key steps, (1) initiation, (2) nucleation, (3) elongation, (4) autophagosome formation, and (5) degradation, where each step is regulated by specific ATG proteins as highlighted, or explicit proteins such as ULK1, Beclin-1, P13P, LC3 conjugation system as mentioned. cGAS–STING activation can initiate autophagy and follow the five key steps triggering its own degradation, however the requirement of specific autophagy components at each step is ambiguous. In addition, cGAS–STING activation mediated by cGAS–STING–TBK1–IRF3 assembly complex can translocate directly to autophagosomes via an unknown mechanism. Also, cGAS can interact directly with Beclin-1 to initiate autophagy independent and/or absence of STING. Furthermore, ULK1 can phosphorylate STING and prevent its activation.
Paper: Crosstalk between cGAS–STING signaling and cell death. Ambika M. V. Murthy, et al. Cell Death Differ. 2020 Nov;27(11):2989-3003. PMC7560597, F5
Pathway figure: Complexity of interactions between autophagy machinery and the cGAS–STING pathway
